One subsystem of Recon3D, a genome-scale metabolic model of Homo sapiens, version 3.01: 50 reactions and 36 genes.

- 2-Oxoglutarate + L-Phenylalanine <-> L-Glutamate + Keto-Phenylpyruvate in the mitochondrion. Phenylalanine Transaminase, Mitochondrial (EC 2.6.1.58), encoded by TAT or GOT2.
- Oxygen + 5,6,7,8-Tetrahydrobiopterin + L-Phenylalanine -> L-Tyrosine + 4A-Hydroxytetrahydrobiopterin in the cytosol. L-Phenylalanine, Tetrahydrobiopterin:Oxygen Oxidoreductase (4-Hydroxylating) (EC 1.14.16.1), encoded by PAH. PMID 10727395, 9450897. SAB  unlumped form of PHETHPTOX according to PMID 10727395
- Oxygen + 5,6,7,8-Tetrahydrobiopterin + L-Tyrosine -> H2O + L-Dopa + 6,7-Dihydrobiopterin in the cytosol. L-Tyrosine, Tetrahydrobiopterin:Oxygen Oxidoreductase (3-Hydroxylating) (EC 1.14.16.2), encoded by TH.
- 2-Carboxy-2,3-Dihydro-5,6-Dihydroxyindole + L-Dopaquinone <-> L-Dopa + L-Dopachromate in the cytosol. HMR 6876, no gene assigned. PMID 11744399.
- Oxygen + 2 H+ + L-Tyrosine -> H2O + L-Dopa in the cytosol. L-Tyrosine:Oxygen Oxidoreductase (EC 1.14.18.1), encoded by TYR.
- H2O + Oxygen + L-Tyrosine -> Hydrogen Peroxide + Ammonium + 3-(4-Hydroxyphenyl)Pyruvate in the cytosol. L-Tyrosine:Oxygen Oxidoreductase (Deaminating) (EC 1.4.3.2), encoded by IL4I1. PMID 15865, 3207426, 4396841, 7719646, 7999802.
- 3-(4-Hydroxyphenyl)Pyruvate -> 2-Hydroxy-3-(4-Hydroxyphenyl)Propenoate in the cytosol. 3- (4-Hydroxyphenyl)Pyruvate Keto-Enol-Isomerase (EC 5.3.2.1), encoded by MIF.
- H+ + NADH + 3-(4-Hydroxyphenyl)Pyruvate -> NAD+ + 3-(4-Hydroxyphenyl)Lactate in the cytosol. (R)-4-Hydroxyphenyllactate Dehydrogenase (EC 1.1.1.222, 1.1.1.237), no gene assigned.
- Oxygen + L-Tyrosine -> H2O + L-Dopaquinone in the cytosol. L-Tyrosine, L-Dopa:Oxygen Oxidoreductase (EC 1.14.18.1), encoded by TYR.
- H+ + L-Phenylalanine -> CO2 + 2-Phenylethanaminium in the cytosol. L-Phenylalanine Carboxy-Lyase (EC 4.1.1.28), encoded by DDC.
- H2O + Oxygen + 2-Phenylethanaminium -> Hydrogen Peroxide + Ammonium + Phenylacetaldehyde in the cytosol. Phenethylamine Oxidase (EC 1.4.3.6), encoded by AOC2 or MAOA or AOC1 or MAOB or AOC2. PMID 10389141, 15035803, 8920635, 9653080. JLR- Kegg reaction R02613
- H2O + NAD+ + Phenylacetaldehyde -> 2 H+ + NADH + Phenylacetate in the cytosol. Phenylacetaldehyde:NAD+ Oxidoreductase Phenylalanine Metabolism Styrene Degradation (EC 1.2.1.5), encoded by ALDH3B1 or ALDH3A1 or ALDH3B2 or ALDH1A3. PMID 15230339.
- ATP + CoA + Phenylacetate -> AMP + Diphosphate + Phenylacetyl Coenzyme A in the cytosol. Phenylacetate Coenzyme A Ligase (EC 6.2.1.30), no gene assigned.
- L-Glutamine + Phenylacetyl Coenzyme A -> CoA + (2S)-4-Carbamoyl-2-(2-Phenylacetamido)Butanoate in the cytosol. Phenylacetyl Coenzyme A:L-Glutamine Alpha-N-Phenylacetyltransferase (EC 2.3.1.14), no gene assigned.
- Glycine + Phenylacetyl Coenzyme A -> CoA + Phenylacetylglycine in the cytosol. Glycine N-Acyltransferase (EC 2.3.1.13), encoded by GLYAT.
- H2O + NADP+ + Phenylacetaldehyde <-> 2 H+ + NADPH + Phenylacetate in the cytosol. Aldehyde:NADP+ Oxidoreductase Phenylalanine Metabolism (EC 1.2.1.5), encoded by ALDH3B1 or ALDH3A1 or ALDH3B2 or ALDH1A3. PMID 17379813, 18621017.
- NAD+ + Phenyllactate <-> H+ + NADH + Keto-Phenylpyruvate in the cytosol. Formation of Phenyl-Lactate (EC 1.1.1.28), no gene assigned. L-3-Phenyllactic acid (or PLA) is a chiral aromatic compound involved in phenylalanine metabolism. It is likely produced from phenylpyruvate via the action of lactate dehydrogenase. The D-form of this organic acid is typically derived from bacterial sources while the L-form is almost certainly endogenous. Levels of phenyllactate are normally very low in blood or urine. High levels of PLA in the urine or blood are often indicative of phenylketonuria (PKU) and hyperphenylalaninemia (HPA).
- Oxygen + Keto-Phenylpyruvate -> CO2 + 2-Hydroxyphenylacetate in the cytosol. Phenylpyruvate:Oxygen Oxidoreductase (Hydroxylating, Decarboxylating) (EC 1.13.11.27), encoded by HPD.
- 2-Oxoglutarate + L-Phenylalanine <-> L-Glutamate + Keto-Phenylpyruvate in the cytosol. Phenylalanine Transaminase (EC 2.6.1.58), encoded by GOT1.
- Keto-Phenylpyruvate -> 2-Hydroxy-3-Phenylpropenoate in the cytosol. Phenylpyruvate Keto-Enol-Isomerase (EC 5.3.2.1), encoded by MIF.
- Oxygen + H+ + NADPH + 3-(3-Hydroxy-Phenyl)Propionate -> H2O + NADP+ + 3-(3-Hydroxy-Phenyl)Propionate Hydroxy Derivative in the cytosol. Hydroxylation of 3- (3-Hydroxyphenyl)Propionate (EC 3.1.1.4), no gene assigned. PMID 11375750. The findings demonstrate that most of the flavonoids studied become glucuronidated on absorption through the jejunum (and ileum), and this occurs after first being deglycosylated in the case of administered natural flavonoid glycosides [49]. The understanding of the biotransformation of flavonoids in the small intestine and the liver and that of their absorbed colonic metabolites is crucial for their bioactivity. The most common routes of metabolism are likely to be oxidation, reduction or hydrolysis, followed by conjugation reactions, or several competing pathways. Conjugation of hydroxyl gro
- Uridine-5'-Diphosphate-Glucuronate + 3-(3-Hydroxy-Phenyl)Propionate Hydroxy Derivative -> H+ + Uridine Diphosphate + 3-(3-Hydroxy-Phenyl)Propionate Hydroxy Derivative Glucuronide in the cytosol. Glucuronidation of 3- (3-Hydroxyphenyl)Propionate Hydroxy Derivative, no gene assigned. PMID 11375750. The findings demonstrate that most of the flavonoids studied become glucuronidated on absorption through the jejunum (and ileum), and this occurs after first being deglycosylated in the case of administered natural flavonoid glycosides [49]. The understanding of the biotransformation of flavonoids in the small intestine and the liver and that of their absorbed colonic metabolites is crucial for their bioactivity. The most common routes of metabolism are likely to be oxidation, reduction or hydrolysis, followed by conjugation reactions, or several competing pathways. Conjugation of hydroxyl gro
- CoA + ATP + Phenylacetate -> AMP + Diphosphate + Phenylacetyl Coenzyme A in the mitochondrion. Phenylacetate Coenzyme A Ligase, Mitochondrial, no gene assigned. No evidence found for such reaction, added for resolving deadend. Taken from the cytosolic version of the phenylacetate-CoA ligase reaction.
- Glycine + Phenylacetyl Coenzyme A <-> H+ + CoA + Phenylacetylglycine in the mitochondrion. Glycine-N-Acetyltransferase, encoded by GLYAT. PMID 18854818, 21591676. AH: The glycine-N-acyltransferase protein (GLYAT, gene ID 10249) conjugates glycine with acyl-CoA substrates in the mitochondrial. The protein is thought to be important in the detoxification of endogenous and xenobiotic acyl-CoAs. Two transcript variants encoding different isoforms have been found for this gene (NCBI Gene). Phenylacetylglycine (PAG) is a common mammalian-microbial co-metabolite. Somewhat debated in human, appears to be confused with phenylacetylglutamine sometimes (HMDB).
- H2O + Oxygen + Metanephrine -> Hydrogen Peroxide + 3-Methoxy-4-Hydroxyphenylglycolaldehyde + Methylammonium in the cytosol. L-Metanephrine:Oxygen Oxidoreductase (Deaminating) (Flavin-Containing) (EC 1.4.3.4), encoded by MAOB or MAOA.
- S-Adenosyl-L-Methionine + 3,4-Dihydroxymandelate <-> H+ + S-Adenosyl-L-Homocysteine + 3-Methoxy-4-Hydroxymandelate in the cytosol. Catechol O-Methyltransferase (EC 2.1.1.6), encoded by COMT or LRTOMT.
- 3,4-Dihydroxyphenylethyleneglycol + S-Adenosyl-L-Methionine -> H+ + S-Adenosyl-L-Homocysteine + 3-Methoxy-4-Hydroxyphenylethyleneglycol in the cytosol. S-Adenosyl-L-Methionine:Catechol O-Methyltransferase (EC 2.1.1.6), encoded by COMT or LRTOMT.
- ATP + CoA + Trans-4-Coumarate -> AMP + Diphosphate + P-Coumaroyl Coenzyme A in the cytosol. 4-Coumarate:Coa Ligase (AMP-Forming) (EC 6.2.1.12), no gene assigned.
- H2O + NAD+ + CoA + P-Coumaroyl Coenzyme A -> H+ + NADH + Acetyl Coenzyme A + 4-Hydroxybenzoyl Coenzyme A in the cytosol. HMR 6785 (EC 2.7.1.-), no gene assigned.
- H2O + 4-Hydroxybenzoyl Coenzyme A -> H+ + CoA + 4-Hydroxybenzoate in the cytosol. 4-Hydroxybenzoyl Coenzyme A Hydrolase (EC 3.1.2.23), no gene assigned.
- H2O + NAD+ + (4-Hydroxyphenyl)Acetaldehyde -> 2 H+ + NADH + 4-Hydroxyphenylacetate in the cytosol. Aldehyde Dehydrogenase [NAD (P)+] (EC 1.2.1.5), encoded by ALDH3B1 or ALDH3A1 or ALDH3B2 or ALDH1A3.
- S-Adenosyl-L-Methionine + N-Methyltyramine -> H+ + S-Adenosyl-L-Homocysteine + Hordenine in the cytosol. HMR_6802 (EC 2.1.1.-), no gene assigned.
- 2 H2O [cytosol] + H+ [cytosol] + H+ [endoplasmic reticulum] + Dopaminochrome [cytosol] <-> Hydrogen Peroxide [cytosol] + 2 H2O [endoplasmic reticulum] + Dopamine O-Quinone [cytosol]. Peroxidase (EC 1.11.1.7, 1.11.1.8, 1.11.2.2), encoded by MPO or TPO or PRDX6 or LPO or EPX.
- 3'-Phosphoadenylyl Sulfate + 3,5-Diiodo-L-Thyronine -> H+ + Adenosine 3,5-Bismonophosphate + 3,5-Diiodo-L-Thyronine 4-O-Sulfate in the cytosol. HMR 6844 (EC 2.8.2.-), encoded by SULT1B1 or SULT1C2 or SULT1A3. PMID 10199779, 9463486, 8767510, 11397879, 12039030.
- NADPH + 3,5-Diiodo-L-Thyronine <-> NADP+ + Iodide + 3-Monoiodo-L-Thyronine in the cytosol. Thyroxine 5'-Deiodinase (EC 1.97.1.10), encoded by DIO2 or DIO1.
- 3'-Phosphoadenylyl Sulfate + 3-Monoiodo-L-Thyronine -> H+ + Adenosine 3,5-Bismonophosphate + 3-Monoiodo-L-Thyronine 4-O-Sulfate in the cytosol. HMR 6850 (EC 2.8.2.-), encoded by SULT1B1 or SULT1C2 or SULT1A3. PMID 10199779, 9463486, 8767510, 11397879, 12039030.
- NADP+ + Iodide + 3,3-Diiodo-L-Thyronine <-> NADPH + 3,3,5-Triiodo-L-Thyronine in the cytosol. Thyroxine 5'-Deiodinase (EC 1.97.1.10, 1.97.1.11), encoded by DIO3 or DIO2 or DIO1.
- NADP+ + Iodide + 3,5-Diiodo-L-Thyronine <-> NADPH + 3,3,5-Triiodo-L-Thyronine in the cytosol. Thyroxine 5'-Deiodinase (EC 1.97.1.10), encoded by DIO2 or DIO1.
- NADP+ + Iodide + 3,3,5-Triiodo-L-Thyronine <-> NADPH + L-Thyroxine in the cytosol. L-Thyroxine Iodohydrolase (Reducing) (EC 1.97.1.10), encoded by DIO2 or DIO1.
- NADP+ + Iodide + 3,3-Diiodo-L-Thyronine <-> NADPH + 3,3',5'-Triiodothyronine in the cytosol. Thyroxine 5'-Deiodinase (EC 1.97.1.10), encoded by DIO2 or DIO1.
- 3'-Phosphoadenylyl Sulfate + 3,3',5'-Triiodothyronine -> H+ + Adenosine 3,5-Bismonophosphate + Triiodothyronine Sulfate in the cytosol. HMR 6838 (EC 2.8.2.-), encoded by SULT1B1 or SULT1C2 or SULT1A3. PMID 10199779, 9463486, 8767510, 11397879, 12039030.
- H2O + Triiodothyronine Sulfate -> H+ + Sulfate + 3,3',5'-Triiodothyronine in the cytosol. Steryl-Sulfatase (EC 3.1.6.2), encoded by STS. PMID 3988241, 8767510, 2765556, 7263841, 11861502.
- NADPH + 3,5-Diiodo-L-Thyronine <-> NADP+ + 3-Monoiodo-L-Thyronine + Iodide in the endoplasmic reticulum. Thyroxine 5'-Deiodinase (EC 1.97.1.10), encoded by DIO2 or DIO1.
- NADP+ + 3,3-Diiodo-L-Thyronine + Iodide <-> NADPH + 3,3,5-Triiodo-L-Thyronine in the endoplasmic reticulum. Thyroxine 5'-Deiodinase (EC 1.97.1.10, 1.97.1.11), encoded by DIO3 or DIO2 or DIO1.
- NADP+ + 3,5-Diiodo-L-Thyronine + Iodide <-> NADPH + 3,3,5-Triiodo-L-Thyronine in the endoplasmic reticulum. Thyroxine 5'-Deiodinase (EC 1.97.1.10), encoded by DIO2 or DIO1.
- NADP+ + 3,3,5-Triiodo-L-Thyronine + Iodide <-> NADPH + L-Thyroxine in the endoplasmic reticulum. Thyroxine 5'-Deiodinase (EC 1.97.1.10), encoded by DIO2 or DIO1.
- NADP+ + 3,3-Diiodo-L-Thyronine + Iodide <-> NADPH + 3,3',5'-Triiodothyronine in the endoplasmic reticulum. Thyroxine 5'-Deiodinase (EC 1.97.1.10), encoded by DIO2 or DIO1.
- Oxygen + L-Phenylalanine -> H2O + CO2 + 2-Phenylacetamide in the cytosol. L-Phenylalanine:Oxygen Oxidoreductase (Decarboxylating) (EC 1.11.1.7), encoded by PRDX6 or EPX or PXDN or PXDNL or LPO.
- H2O + 2-Phenylacetamide -> Ammonium + Phenylacetate in the cytosol. 2-Phenylacetamide Amidohydrolase (EC 3.5.1.4), encoded by FAAH2.
- Norepinephrine -> 5 H+ + Noradrenochrome in the cytosol. HMR_6822, no gene assigned.

Subsystem: Phenylalanine metabolism